Automatic matches of the figure's words to Homo sapiens gene names (unchecked): PPA1, NPY4R, NPY4R2, PTPA, MAPK8, MAPK9, MAPK10, TNF, JUN, JUNB, RNASEH2A, JUND, FOS, FOSB, FOSL1, FOSL2

Caption: Toxicity pathway and tumor-promotion activity of phytoplankton toxins. Phytoplankton toxins such as nodularin and okadaic acid (OA) bind the protein phosphatase (PP), which triggers the inactivation of PP, further leading to tumor formation. OA causes lipid peroxidation, and ROS generation has also been examined in the context of the JNK pathway, which causes mitochondrial dysfunction and leads to excessive ROS production and tumor formation. Moreover, lipopolysaccharide, lyngbyatoxin-A, aplysiatoxin, and azaspiracid can cause tumor formation by triggering the production of tumor necrosis factor-α (TNF-α) and inducing early response genes.
Paper: Toxic Effects and Tumor Promotion Activity of Marine Phytoplankton Toxins: A Review. Biswajita Pradhan, et al. Toxins (Basel). 2022 Jun;14(6):397. PMC9229940, F2
Pathway figure: Toxic Effects and Tumor Promotion Activity of Marine Phytoplankton Toxins: A Review
